A KEGG ortholog group

## Diseases
  Genetic obesity (H02106)

## Functional classification
  KEGG Orthology (KO) > Brite Hierarchies > Protein families: signaling and cellular processes > G protein-coupled receptors
  G protein-coupled receptors > Rhodopsin family > Lipid > Free fatty acid

The ortholog described above: free fatty acid receptor 4
KEGG ortholog K08425
Symbol: FFAR4, GPR120

## Genes in model organisms
  Homo sapiens (human): FFAR4
  Mus musculus (house mouse): Ffar4
  Rattus norvegicus (rat): Ffar4

## Cross-references
  GO: 0008527

## References
  Hirasawa A et al. Free fatty acids regulate gut incretin glucagon-like peptide-1 secretion through GPR120. Nat Med 11:90-4 (2005) doi:10.1038/nm1168
